Drug: Tinoridine hydrochloride (JAN)
KEGG drug D01484

## Properties
* Formula: C17H20N2O2S. HCl
* Exact mass: 352.1012
* Mol weight: 352.88

## Efficacy
* Analgesic, Anti-inflammatory

## Cross-references
* CAS: 25913-34-2
* PubChem: 7848547
* ChEBI: 32228
* LigandBox: D01484
* J-GLOBAL: J290.431D
